Formaldehyde degradation in Paracoccus denitrificans (strain Pd 1222)

Class: One-carbon metabolism

Sub-pathway: formate from formaldehyde (glutathione route)
Step 1 of 3: Glutathione-dependent formaldehyde-activating enzyme, gene gfa (Pden_0015), UniProt A1AXY8, EC 4.4.1.22
  S-(hydroxymethyl)glutathione = glutathione + formaldehyde [RHEA:22488]
  Cofactors: Zn(2+)
  Function: Catalyzes the condensation of formaldehyde and glutathione to S-hydroxymethylglutathione.
  Evidence for the pathway: by sequence model
